Pituitary stalk interruption syndrome
Organism: Homo sapiens
Source: DisGeNet, disease

Members (7):
CDON, GPR161, HESX1, LHX4, PROKR2, ROBO1, WDR11